Curated chemical-gene interactions, Comparative Toxicogenomics Database
Organism: Rattus norvegicus

The compound results in increased expression of mRNA:
- Aaas, Abcc4, Abce1, Abhd10, Abhd11, Abi3, Abracl, Acad9, Acbd3, Acer3, Acly, Aco1, Acp2, Acp5, Actb, Actg1, Actl6a, Actr1b, Actr2, Acy1, Ada, Adamts1, Adamts10, Adamtsl2, Adarb1, Ado, Adora2a, Adora2b, Adpgk, Adrm1, Aebp1, Afap1l2, Afg3l1, Agfg1, Agfg2, Agpat5, Ahcyl2, Aida, Ak2, Ak6, Akap14, Akirin1, Akt1, Aldh16a1, Aldh1l2, Aldh5a1, Aldh7a1, Aldh9a1, Alg1, Alg5, Alg6, Alg8, Alkbh6, Amdhd2, Anapc10, Angpt2, Ankrd13a, Ankrd40, Ano1, Ano10, Anxa1, Ap2a1, Ap2s1, Ap3b1, Ap3b2, Ap3d1, Ap3s1, Apeh, Apex1, Api5, Apobec3, Apold1, Apoo, Aqp5, Aqr, Areg, Arfrp1, Arhgap25, Arhgef10, Arhgef37, Arhgef7, Arid3a, Arl4a, Arl6ip1, Arnt2, Arpc1b, Arpc2, Arpc3, Arpc5l, Arsb, Asf1b, Atic, Atp11a, Atp1a1, Atp1b3, Atp2a2, Atp5f1a, Atp5f1e, Atp5me, Atp5mc1, Atp5mc3, Atp5mf, Atp5mg, Atp5mk, Atp5pb, Atp5pf, Atp5po, Atp6ap1, Atp6ap2, Atp6v0b, Atp6v0e1, Atp6v1e1, Atp6v1h, Atpaf2, Atxn10, Aurkaip1, Azi2, Azin1, B3gnt2, B4galnt1, B4galt1, Banf2, Bard1, Batf3, Bcap29, Bckdhb, Bcl6b, Bcr, Best4, Bet1, Bicd2, Birc5, Bnip2, Bola3, Bop1, Bri3bp, Brip1, Brix1, Brms1l, Bst1, Btbd10, Btd, Btg3, Bub1b, Bub3, Bud31, Bzw1, C1qbp, C2cd2, C2cd4b (PMID 30047161)
- C2cd5, Calm1, Calm2, Calr, Capn7, Capns1, Capza1, Capza2, Casp3, Casp7, Cbx5, Cbx8, Ccdc124, Cfap45, Ccdc25, Ccdc47, Ccnd1, Ccnd3, Ccne1, Ccny, Ccnyl1, Noct, Cct8, Cd151, Cd276, Cd300le, Cd81, Cd82, Cd93, Cdc20, Cdc25a, Cdc37l1, Cdc42, Cdc42bpb, Cdc42ep1, Cdc6, Cdca2, Cdca3, Cdh16, Cdk2ap1, Cdk2ap2, Cdkn2b, Cebpd, Celsr1, Cenpa, Cenpm, Cenpn, Cenpq, Cenpu, Cep55, Cep72, Cetn2, Cfl1, Chaf1a, Chaf1b, Chchd2, Chek1, Chid1, Chmp3, Chpf, Chpf2, Chst14, Chtf18, Cib1, Cilp, Cisd2, Ckap2l, Ckap4, Ckmt1, Cks2, Clcn3, Clec14a, Clec1b, Clic1, Cln8, Clpb, Clrn2, Cltc, Cmtr1, Cndp2, Col18a1, Col4a2, Commd1, Commd10, Commd2, Commd3, Commd7, Commd8, Copa, Copb2, Copg1, Cops3, Cops5, Coq10b, Coq3, Coq7, Coro1c, Coro2b, Cox16, Cox17, Cox6a1, Cox6b2, Cox7a2, Cox7b, Cox8a, Cpox, Cpsf2, Crb3, Creb3l2, Crem, Crip1, Crlf2, Cry1, Crym, Cse1l, Csf1r, Csn1s1, Csnk1d, Cspg4, Ctbp1, Ctbs, Ctla2a, Ctps1, Cttn, Cttnbp2nl, Cux2, Cxcl16, Cxcr4, Cyb561, Cyb561d2, Cyc1, Cyp20a1, Cyp51, Dab2ip, Dad1, Dagla, Dazap2, Dbn1, Dbnl, Dcaf13, Dchs1, Dclk3, Dctn5, Dda1, Ddx1, Ddx21, Ddx39a, Ddx54, Decr1, Dennd2d (PMID 30047161)
- Depdc1, Dera, Dhfr, Dhodh, Dlg5, Dll4, Dlst, Dlx5, Dnaja2, Dnajb11, Dnajc16, Dnajc19, Dnajc5, Dnajc8, Dnph1, Doc2a, Doc2b, Dot1l, Dph3, Dph6, Dpm1, Dpm3, Dpy30, Dram1, Dscc1, Dstn, Dtx2, Dtymk, Dusp1, Dusp16, Dusp2, Dusp3, Dync1i1, Dync1li2, Dynll1, E2f1, E2f3, Eaf1, Ece1, Edf1, Ednra, Ednrb, Efhd1, Efhd2, Egr4, Ehd1, Ehd4, Eid2, Eif2b2, Eif2s1, Eif2s2, Eif4a1, Eif4a3, Eif4e, Eif4e2, Eif4g2, Eif5a, Elavl1, Elf3, Elf5, Eln, Elovl2, Elp5, Eme2, Emg1, Emid1, Emp1, Emx1, Eng, Eno1, Entpd3, Entpd5, Epb41l2, Epn3, Eral1, Erap1, Erbb2, Ercc3, Erh, Erlin1, Erp29, Erp44, Esam, Espl1, Esrra, Etf1, Etv3, Eva1a, Eva1c, Exoc3l4, F2rl1, Fabp5, Fads1, Faf2, Fam110a, Fam120b, Fam124a, Niban1, Fam20b, Fam72a, Sack1d, Fam91a1, Ciao2a, Ciao2b, Fanci, Fastkd1, Fastkd2, Fat1, Fbl, Fbxl15, Fdps, Fdx1, Fem1b, Fen1, Fermt1, Fermt2, Fgf5, Fhl2, Fkbp11, Fkbp1a, Flt1, Focad, Foxd4, Foxf1, Foxk2, Fpgs, Ftsj3, Fuca1, Fuca2, Furin, Fxyd5, Fzd1, G6pc3, Gal3st4, Gale, Galk1, Galk2, Galnt1, Gamt, Gars1, Gas7, Gatad1, Gatad2a, Gatm, Gba1, Gbp2, Gclc, Gcn1, Gcnt3, Gcsh (PMID 30047161)
- Gdf5, Gdi1, Gemin4, Gemin6, Gemin7l1, Gfm1, Gfra3, Ggcx, Ginm1, Gins2, Gins4, Git1, Gja5, Gjb2, Gjc2, Glg1, Glis1, Glod5, Glrx2, Glrx3, Gltp, Gmcl1, Gmfb, Gmppa, Gmppb, Gnai2, Gnai3, Gnat1, Gnb1, Gng10, Gng7, Gng8, Gorasp2, Gp9, Gpaa1, Gpatch11, Gpihbp1, Gpn1, Gpr4, Gpsm2, Gpx1, Gpx7, Grhl1, Grhpr, Grina, Grn, Haspin, Gsta3, Gtf2b, Guca1a, Gucy1a1, Gucy1b2, H2az1, H2bc14, H3c1, H4c1, Hat1, Haus4, Hbz, Hccs, Hdac1, Hdac3, Hdac6, Hdgfl2, Hdgfl3, Hells, Hes7, Hexa, Heyl, Higd1b, Hint1, Hist1h4a, H2ac21, Hk1, Hlx, Hmgb1, Hmgcl, Hmgcr, Hmgcs1, Hmox1, Hmx1, Jpt1, Jpt2, Hnrnpab, Hnrnpf, Hpdl, Hprt1, Hps1, Hsd11b2, Hspa12b, Hspa4, Hspa9, Hspbp1, Hspd1, Hspe1, Htatip2, Hyal1, Hyal2, Id1, Ier2, Ier3, Ifi30, Ifit2, Ift20, Ift43, Igf2bp2, Igf2r, Igfbp7, Il11, Il18bp, Il2rb, Il2rg, Il34, Ilk, Immt, Impa2, Incenp, Inpp4a, Inpp4b, Ints10, Ints2, Ints7, Ipo11, Ipo7, Iqgap1, Iqgap2, Isca2, Isoc1, Itga1, Itga4, Itgb1, Itih3, Itm2b, Itpa, Itpripl2, Jag2, Jagn1, Jmjd7, Jtb, Jund, Kansl2, Kat5, Kcne3, Kcnj16, Kcnk1, Kctd3, Kctd5, Kctd6, Kdelr3, Kdm8 (PMID 30047161)
- Kdr, Khsrp, Kif18a, Kif20a, Kif20b, Kif5b, Klc2, Klf16, Klhdc7a, Krcc1, Kremen1, Krt18, Krt76, Krt8, Krtcap2, Lad1, Lama5, Lamb1, Lamp2, Lancl2, Lbp, Ldha, Ldlrad4, Letm1, Lgals1, Lgals8, Limk1, Lims1, Litaf, Lix1l, Lmna, Lrba, Lrp10, Lrp5, Lrp6, Lrpprc, Lrrc32, Lrrc42, Lrrc59, Lrrc8c, Lrrfip1, Lsm2, Lsm3, Lsm4, Ltbr, Lxn, Lyar, Lyc2, Lypla2, M6pr, Macroh2a1, Mad1l1, Mad2l1, Maff, Magoh, Mall, Mamdc4, Man2a1, Map2k1, Map2k2, Map4, Map7d1, Mapk3, Mapre1, Marcks, Marcksl1, Mark1, Mark3, Mars2, Mcam, Mcfd2, Mcm10, Mcm5, Mcts2, Mdh1, Med10, Meox1, Mest, Slc61a1, Mgat2, Mgmt, Mgst3, Micall2, Mid1ip1, Midn, Mindy4, Minpp1, Mipep, Mis18a, Mk1, Mllt3, Mlst8, Mlx, Mmp15, Mms22l, Morf4l2, Mpc1, Mpv17l2, Mpzl1, Mras, Mrc2, Mrpl11, Mrpl12, Mrpl13, Mrpl14, Mrpl19, Mrpl22, Mrpl24, Mrpl27, Mrpl32, Mrpl37, Mrpl40, Mrpl41, Mrpl49, Mrpl50, Mrpl51, Mrpl53, Mrpl54, Mrpl55, Mrps12, Mrps17, Mrps21, Mrps25, Mrps27, Mrps34, Mrs2, Mrto4, Msn, Mta2, Mtbp, Mtch2, Mthfd1, Mthfd2, Mtpap, Mtpn, Mtx2, Myct1, Myef2, Cops9, Myl12a, Myl12b, Myo16, Myo19, Myo1b, Myo1d, Myo5c, Hemk2, Naa20, Naa38, Nadk (PMID 30047161)
- Naprt, Nbas, Ncapd2, Ncapg2, Ncaph, Ncbp1, Nceh1, Ncf4, Nck2, Nckap1, Ncstn, Ndc80, Ndfip2, Ndufa12, Ndufa5, Ndufaf1, Ndufaf3, Ndufaf7, Ndufb6, Ndufc2, Ndufs1, Ndufs4, Ndufs6, Ndufs8, Nedd8, Nek2, Nenf, Nfkb2, Ngef, Nhp2, Nid2, Nifk, Ninj1, Nip7, Nipa2, Nkain1, Nkpd1, Nme1, Nme2, Nnt, Noa1, Noc4l, Nol4, Nop58, Nos3, Nostrin, Notch4, Nr4a2, Nras, Nrm, Nrp1, Nrtn, Nsf, Nsfl1c, Nsmce1, Nsun4, Nubp1, Nubp2, Nudt13, Nup133, Nup155, Nup205, Nup62, Nup93, Nusap1, Nutf2, Nxt1, Ola1, Olfml2b, Olr1, Opa3, Oprd1, Ost4, Oxsr1, P4hb, Padi2, Pafah1b2, Pak1ip1, Pappa, Papss2, Paqr3, Paqr4, Pard6b, Parva, Pbdc1, Pbk, Pccb, Pcdh17, Pcgf3, Pcna, Pctp, Pdcd2l, Pde12, Pde1a, Pdgfrb, Pdia4, Pdia5, Pdia6, Pdlim7, Pdxk, Pdxp, Pdzd11, Pea15, Peli1, Pelp1, Pemt, Pet100, Pex2, Pfn1, Pfn2, Pgam1, Pgam5, Pgk1, Pgm3, Phgdh, Phkg2, Phpt1, Pigk, Pigt, Pigy, Pip4k2a, Pla2g4a, Plat, Plek2, Plekhb2, Plekhd1, Plekho1, Pmepa1, Pmpca, Pmpcb, Pno1, Pnp, Podxl, Pold1, Pole3, Polr2d, Polr2g, Polr3d, Pomp, Pou3f1, Plpp1, Ppargc1a, Ppcs, Ppdpf, Ppia, Ppib, Ppil3, Ppme1, Ppp1r14b, Ppp1r35 (PMID 30047161)
- Ppp2r1b, Ppp2r5c, Ppp4r1, Ppp6r1, Pprc1, Slc66a3, Praf2, Prdx1, Prdx4, Prdx5, Prep, Prepl, Prim2, Prkaca, Prkar1a, Prkch, Prkcz, Prmt1, Prpf4, Prpf40a, Prr13, Prss23, Psd, Psma1, Psma3, Psma3l, Psma4, Psma6, Psma7, Psmb1, Psmb10, Psmb2, Psmb3, Psmb4, Psmc2, Psmd1, Psmd2, Psmd3, Psmd9, Psme1, Psme2, Ptbp3, Ptdss1, Ptges2, Ptges3, Ptgr2, Pthlh, Ptma, Ptms, Ptn, Ptpn1, Ptpn12, Ptpra, Ptrh2, Purb, Pvr, Qsox2, Rab11fip4, Rab11fip5, Rab13, Rab14, Rab17, Rab18, Rab1a, Rab35, Rab29, Rab8a, Rac1, Racgap1, Rad18, Rad21, Rad23b, Rae1, Rala, Ralb, Ramp3, Ran, Ranbp1, Ranbp6, Rangap1, Rap1gap2, Rapgef2, Rasd1, Rasip1, Rasl2-9, Raver1, Rbm19, Rbm28, Rbmx, Rbmx2, Rbp2, Rbp7, Rcc2, Rce1, Rcn1, Rdh10, Recql4, Reep3, Rer1, Rexo2, Rfc2, Rfc4, Rgs5, Rhbdd2, Rhbdl2, Rhoc, Ripk3, Ripply3, Rnaset2, Rnf126, Rnf144b, Rnf7, Rnmt, Romo1, Rpa3, Rpl7l1, Rpn1, Rpp21, Rps27l, Rps6ka1, Rps6ka3, Rraga, Rragc, Rrbp1, Rrm2, Rrp1b, Rsph9, Rsrc1, Rtcb, Rtn4rl1, S100a10, S100a3, S1pr1, Sae1, Samd4a, Samd4b, Samd5, Sar1a, Sass6, Sat1, Scamp2, Scrib, Sdad1, Sdc3, Sdc4, Sdf4, Sdhb, Sdhd, Sec13, Sec14l1 (PMID 30047161)
- Sec23a, Sec23b, Sec61g, Selenot, Sema3f, Sema7a, Senp3, Serpinb7, Serpine2, Setd6, Sez6, Sfn, Sft2d1, Sfxn1, Sgpl1, Sh2b3, Sh3bgrl3, Sh3gl3, Shc3, Sem1, Shkbp1, Sil1, Sin3b, Sipa1, Sipa1l2, Ska1, Skap2, Slc10a7, Slc11a2, Slc16a13, Slc20a2, Slc22a7, Slc25a10, Slc25a13, Slc25a24, Slc25a25, Slc25a29, Slc25a5-ps11, Slc29a1, Slc31a2, Slc35a3, Slc35b2, Slc35b4, Slc35d1, Slc35f6, Slc37a2, Slc37a3, Slc39a10, Slc39a6, Slc45a4, Slc52a2, Slc5a6, Slc5a8, Slc6a6, Slc7a1, Slirp, Slit1, Slx4, Smap1, Smc4, Smco4, Smdt1, Smurf1, Snai1, Snapc1, Sncb, Snrnp27, Snrpa, Snrpb, Snrpd1, Snrpd3, Snx3, Sod3, Sox18, Sox7, Spc25, Spcs1, Spcs3, Spdl1, Spart, Spns2, Spry4, Spryd3, Spryd7, Spsb4, Sptssa, Sqle, Srd5a3, Srm, Srp14, Srp19, Srp54a, Srp9, Srsf1, Srsf10, Srsf3, Ssr1, Ssr2, Ssr3, Ssr4, Ssu72, Ssx2ip, St14, St6galnac3, St7, Stac, Stag3, Stard3nl, Steap1, Stimate, Stk38l, Stk40, Stmn1, Strada, Strap, Strip1, Stt3b, Sulf2, Sult1b1, Sumf1, Sumo1, Sumo2, Surf4, Syt7, Taf13, Taf2, Taf9, Tagln2, Tamm41, Tars1, Tas1r1, Tax1bp3, Tafazzin, Tbc1d22b, Tbc1d31, Tbcb, Tbrg4, Tbx2, Tbxa2r, Tceal8, Elob, Tdrd7, Ten1, Tfb1m, Tgfbr1, Tgif2, Tgm2, Timm17a, Timm8b, Timp1 (PMID 30047161)
- Tlr4, Tm9sf1, Tm9sf2, Tmed4, Tmed5, Tmed7, Tmem108, Tmem120b, Tmem123, Tmem129, Tmem134, Tmem135, Tmem138, Tmem150c, Tmem151a, Tmem165, Tmem181, Tmem183a, Tmem184b, Peds1, Tmem204, Tmem208, Tmem209, Tmem40, Tmem50a, Tmem54, Tmem65, Tmem88, Tmem9, Tmem97, Tmem9b, Tmprss6, Tmsb10, Tmsb4x, Tmtc4, Tnfaip1, Tnfaip2, Tnfaip8l1, Tnfrsf12a, Tnfrsf22, Tnik, Cnot12, Tnnt2, Tomm40, Tomm5, Tomm7, Tonsl, Tor4a, Tpbgl, Tpd52l1, Tpgs2, Tpm2, Tpm3, Tpm4, Tpmt, Tprg1l, Tprn, Tpst2, Traf4, Trak2, Tram1, Trap1, Trappc3, Trappc6b, Trem2, Trim26, Trim59, Trmt10a, Trmt61a, Trpc6, Trpv4, Tsc22d1, Tsfm, Tspan12, Tspan13, Tspan15, Tspan18, Tspan5, Tspan9, Ttc19, Ttc7b, Ttc9, Ttyh2, Ttyh3, Tuba3a, Tubb5, Tubb6, Tubg1, Tusc3, Twf1, Txlna, Txnl1, Txnrd1, Tyro3, Uap1l1, Uba1, Uba2, Uba3, Uba5, Ube2c, Ube2d3, Ube2d2b, Ube2e3, Ube2f, Ube2i, Ube2l6, Ube2z, Ube3c, Ubfd1, Ubl5, Ubqln1, Ubtd1, Ucp2, Upp1, Uqcc2, Uqcc5, Uqcr10, Uso1, Usp14, Uxs1, Uxt, Vangl1, Vash2, Vasp, Vat1, Vcl, Vegfa, Vmp1, Vom1r40, Vom1r54, Vom1r57, Vps25, Vps29, Vps33b, Vps37b, Vta1, Vwa1, Wars1, Bud23, Wdr1, Skic8, Wdr72, Wdr77, Wfdc10a, Wfdc2, Wfdc3, Ccn5, Wnk1, Wnt1, Wnt5a (PMID 30047161)
- Wscd1, Xkr5, Xpot, Xrcc5, Yaf2, Ybx1, Yif1a, Ykt6, Yrdc, Ythdf2, Ywhag, Ywhah, Ywhaq, Ywhaz, Zbtb8b, Tut7, Zdhhc16, Zdhhc18, Zdhhc2, Zdhhc23, Zfand2a, Zfp280b, Zfp367, Zfp407, Zfp592, Zfp706, Zgpat, Zmat2, Zmat3, Zw10 (PMID 30047161)

The compound results in decreased expression of mRNA:
- Aatk, Abca8, Abca8a, Abcc8, Abcd2, Abcg3l1, Abcg4, Abcg5, Abhd5, Abi3bp, Abtb1, Acad11, Acbd4, Acbd5, Ackr4, Acsm3, Actrt2, Acvr1c, Adam1a, Adam33, Adam34l, Adam4, Adamts12, Adamts18, Adamts2, Adamtsl1, Adar, Adat2, Coq8a, Adh1c, Adhfe1, Adipoq, Adnp, Adrb2, Adrb3, Ager, Ago4, Agt, Aifm2, Aig1, Akap11, Akap17a, Akap5, Akap7, Akap8l, Akr1c19, Akr1e2, Alcam, Aldh1a3, Aldob, Alkbh1, Alkbh4, Alox15, Als2, Ang, Ang2, Angptl6, Ankmy2, Ankra2, Ankrd10, Ankrd12, Ankrd16, Ankrd34a, Ankrd37, Ankrd42, Anks3, Ankzf1, Antxr2, Aoc3, Ap4m1, Apbb1, Apip, Aplp1, Apoc1, Apoe, Apom, Ar, Arap2, Arhgap1, Arhgap10, Arhgap32, Arhgap36, Arhgef11, Arhgef12, Arhgef38, Arid4a, Arih2, Arl13b, Arl4d, Armc10, Armcx6, Arnt2, Arrdc3, Asb13, Asb15, Asb5, Asxl1, Atf2, Atf4, Atf5, Atf7ip, Atg10, Atg14, Atg16l2, Atn1, Atp13a2, Atp1a2, Atp6v0e2, Atrip, Atxn1l, Aurkc, Axin2, Bambi, Barx2, Bbs10, Bbs2, Bbs4, Bbs5, Bbs9, Bcdin3d, Bcl11b, Bcl2, Bcorl1, Bend5, Bhlhe22, Bhmt, Bicd1, Bles03, Blzf1, Bmp4, Bmp5, Bnip3l, Bola1, Bphl, Bpifb2, Brpf1, Bsn, Btf3, Btg1, C1qtnf1, C1qtnf4, C4bpb, Cables1, Cacnb1, Cacnb4, Cacng2, Cadm1, Cage1, Calca, Calml4 (PMID 30047161)
- Capn13, Capns2, Capsl, Ca11, Ca5a, Carf, Dnai7, Casp12, Casp2, Cbll1, Cbx7, Cc2d2a, Ccdc112, Ccdc136, Ccdc141, Ccdc170, Cfap210, Ccdc28a, Ccdc62, Ccdc71l, Ccl24, Ccl25, Ccl27, Ccl6, Ccng2, Ccni, Ccnl1, Ccnl2, Ccnt2, Ccr6, Cd2ap, Cd47, Cd9, Cdc14b, Cdh24, Cdip1, Cdkl1, Cdx1, Cdyl2, Ceacam9, Celf2, Celf3, Celf4, Cenpv, Cep19, Cep290, Cert1, Cfap100, Cfc1, Cfd, Chd2, Chd8, Chek2, Chgb, Chi3l1, Chkb, Cib2, Cidea, Cited1, Cited2, Ciz1, Cldn1, Clec2g, Clk1, Clk2, Clk3, Clk4, Clu, Cmtm5, Cnksr1, Cnot2, Cnst, Cntrl, Coch, Col1a1, Col4a3, Col4a5, Col9a2, Cops2, Cops7b, Coro6, Coro7, Cox8b, Cp, Cpap, Cpe, Cpeb1, Cped1, Cplx2, Cpne9, Cpsf4, Cpt1b, Cpz, Crabp1, Crbn, Crcp, Crebl2, Crtap, Crxos1, Csn1s2b, Csnk1g1, Csnk2a2, Csrnp3, Cst3, Cst6, Ctbp2, Ctnnal1, Ctnnd1, Ctxn3, Cul9, Cxadrl1, Cxcl14, Cxcl2, Cxcl3, Cyb5r2, Cym, Cyp1b1, Cyp27a1, Cyp2c23, Cyp2c6, Cyp2r1, Cyp4b1, Cyp4f18, Cytip, Dalrd3, Dazl, Dbp, Dclk2, Dclre1c, Dcn, Dcst2, Dctn4, Dcun1d4, Dcx, Ddhd2, Ddx20, Ddx47, Ddx5, Dear, Defb1, Gsdme, Dgat2, Dhrsx, Dll3, Dmrtc1a, Dmxl2, Dnah11, Dnajb13, Dnajc28, Dnajc4 (PMID 30047161)
- Dnase1l3, Dnd1, Dner, Dock7, Dpf2, Dppa3l1, Dpyd, Dpysl2, Dpysl4, Dqx1, Drgx, Drosha, Dscam, Dst, Dstyk, Dtwd1, Dtx1, Dtx3, Dzank1, Ech1, Echdc2, Edc4, Eef1a1, Eef2, Eepd1, Efemp1, Egfl6, Egfr, Egln1, Ehbp1, Ehmt2, Eif2s3, Eif4a2, Elavl2, Elavl4, Ell, Elmod3, Elovl7, Emc1, Eml4, Emx2, Enkd1, Eno2, Enpp2, Enpp5, Ep300, Epb41l4a, Epc2, Epha4, Ephx2, Epm2aip1, Epn1, Eppin, Eps8l2, Erc2, Ercc6l2, Ereg, Ern1, Etaa1, Etl4, Extl3, Ezh1, Fa2h, Fah, Eeig2, Fam110b, Fam117b, Fam124a, Nalf1, Fam161a, Fam161b, Fam184a, Atosa, Fam227a, Fam227b, Shld2, Fam3a, Dipk1b, Fance, Fancl, Farp2, Fastkd3, Faxdc2, Fbxl20, Fbxl22, Fbxl4, Fbxo27, Fbxo3, Fbxo44, Fbxo46, Fcgbpl1, Ferd3l, Fez1, Ffar4, Fgf12, Fgfr1, Fggy, Fhdc1, Fiz1, Fktn, Flrt3, Fmo1, Fmo2, Fmod, Fn3k, Fnbp4, Foxa2, Foxb1, Foxc1, Foxj2, Foxn3, Foxp1, Frmd1, Frmd6, Frrs1l, Frs2, Fry, Fryl, Fscn3, Fut1, Fxyd1, Fxyd3, Gabarapl1, Gabarapl2, Gabrb1, Gad1, Gadd45a, Galr2, Galt, Gap43, Garin5a, Gas2, Drc4, Gch1, Gckr, Gdap1, Gdap1l1, Gdf10, Gdf11, Gemin2, Gemin8, Gfra1, Gfra4, Gga3, Ghr, Ghrh, Gldn, Gli4, Glipr1l2, Glra2 (PMID 30047161)
- Gmeb2, Gna14, Gnao1, Golph3l, Gpatch8, Gpbp1l1, Gpc3, Gpc4, Gpr155, Gpr19, Gpr62, Gpr68, Gprasp1, Gramd1a, Grem2, Grip1, Grk5, Gstm2, Gstm5, Gstm7, Qtman, Gtf2i, Gtf2ird1, Gtf2ird2, Gtf3c1, Gtpbp6, Gtsf1, H1f0, H2bc27, Hadh, Hapln4, Harbi1, Hdac10, Hdac11, Hdac5, Herc1, Herc4, Hes6, Hgfac, Hic2, Hinfp, Hmg20a, Homer1, Hoxa9, Hoxb7, Hpcal1, Plaat1, Hrh4, Hs3st3a1, Hs3st6, Hsd17b1, Htatsf1, Htr2b, Htr3a, Htr5b, Iah1, Ifi44, Ifnar2, Ift122, Ift46, Ift70b, Igf1r, Igf2, Igflr1, Igsf10, Elp1, Il11ra1, Il15, Il1r2, Il5, Impact, Ina, Ing4, Inha, Ino80b, Ins1, Insm2, Ip6k1, Ip6k2, Iqcb1, Irf3, Irs4, Irx2, Irx5, Itgb5, Itm2a, Jade1, Jak2, Jph1, Jph3, Kank2, Kansl1, Kbtbd4, Kcna1, Kcnb1, Kcnb2, Kcnc3, Kcnd2, Kcnh1, Kcnh7, Kcnj1, Kcnj9, Kcnk12, Kcnk3, Kcnmb2, Kctd1, Kctd14, Kctd4, Kdm4a, Kdm5b, Kdm6b, Khk, Kidins220, Kif1b, Kifc2, Kifc3, Kin, Klc4, Klf13, Klf14, Klf9, Klhdc8a, Klhdc8b, Klhdc9, Klhl14, Klhl22, Klhl24, Klhl32, Klra1, Kmt2a, Kmt2e, Krt24, Krt25, Krt7, Ky, L3hypdh, L3mbtl3, Lcn12, Lcor, Ldb1, Lemd3, Leng1, Leng8, Letmd1, Lhx2, Lifr, Lima1, Lime1, Lims2, Lin28a (PMID 30047161)
- Lipg, Lmnb1, Lnx1, Adgrl3, Lrch1, Lrp1, Lrp2, Lrp3, Lrpap1, Lrrc34, Lrrc45, Lrrc51, Lrrc61, Lrrk1, Lrrn4cl, Lrrtm4, Lsamp, Ltbp1, Ltbp4, Ltn1, Luc7l2, Luc7l3, Ly49s7, Lztr1, Maf1, Magix, Man1a1, Map1lc3b, Map2k6, Map3k12, Map6, Mapk1ip1, Mapk1ip1l, Mapt, Mast1, Mavs, Max, Mbd1, Mbd4, Mbd6, Mbip, Mbnl1, Mbnl2, Mboat2, Mbtd1, Mchr1, Mecp2, Med13, Meis1, Meis2, Mepce, Metap1, Eef1akmt2, Mettl17, Mettl25, Mettl3, Mettl8, Mettl9, Mfap2, Mfhas1, Mga, Mib2, Mical2, Mier3, Mindy3, Mios, Mks1, Mllt6, Mme, Mmp27, Mmrn1, Mob2, Mon1b, Morn1, Morn4, Mroh7, Mrpl9, Msantd2, Msl2, Mslnl, Mss51, Mt2, Mta1, Mtif2, Mtmr11, Mtss1, Mtus2, Muc1, Mup4, Mup5, Mx1, Mx2, Mxi1, Mxra8, Mycn, Mylip, Mynn, Myo3b, Mysm1, Mzf1, Nap1l5, Narf, Nat8b, Nat8l, Nbl1, Nbr1, Ncam1, Ncoa6, Ncor1, Ndn, Ndor1, Ndrg4, Ndufab1, Nedd4, Nedd4l, Nek5, Neu3, Neurod1, Neurod2, Nfat5, Nfatc3, Nfe2l3, Nfkbil1, Nfrkb, Nfx1, Ngdn, Ngrn, Nicn1, Nid2, Nipbl, Nipsnap1, Nkain3, Nkd2, Nlrx1, Nme7, Nmral1, Nmu, Nob1, Noxa1, Npff, Nphs1, Npm1, Npr2, Nprl2, Nr0b2, Nr1d2, Nr2c1, Nr4a3, Nrbf2, Nrbp2 (PMID 30047161)
- Nrg1, Nrxn1, Nt5m, Ntrk1, Ntrk2, Nub1, NUDT10, Nudt15, Nudt16, Nudt2, Nudt6, Nxf1, Oas1b, Oas3, Obp3, Ocrl, Ogfr, Ogt, Omd, Onecut1, Onecut2, Opn4, Orc2, Osbpl6, Otud7b, Otx2, Oxa1l, P2rx3, P2ry1, P4ha1, P4htm, Pabpc1, Pabpc4l, Paip1, Paip2, Palm, Pam, Pamr1, Pard6a, Parm1, Parp6, Parp8, Pbx2, Pcdhac2, Pcdhb21, Pcdhga7, Pcgf1, Pck1, Pcm1, Pcnx4, Pcolce2, Pcsk1n, Pcsk2, Pde7a, Pdlim2, Pdrg1, Pdzrn3, Pebp4, Pex19, Pfdn5, Pfkfb2, Phc1, Phf1, Phf11b, Phf14, Phkb, Phlda2, Phldb3, Pi4kb, Pias1, Pid1, Pigl, Pigv, Pigx, Pik3ca, Pik3ip1, Pink1, Pipox, Pkhd1l1, Pkn1, Pkp2, Pkp4, Pla2g10, Pla2g15, Plaat3, Plag1, Plau, Plcl2, Plcxd3, Pld3, Plekha4, Plekha7, Plekhb1, Plekhn1, Pln, Plod2, Pms2, Pnpla7, Pnpla8, Pnrc1, Podxl2, Polr3gl, Polrmt, Pomgnt2, Pon3, Por, Porcn, Pot1b, Pou6f1, Plpp3, Ppargc1b, Ppfibp2, Ppm1j, Ppp1r3c, Ppp1r9a, Ppp3ca, Prdm2, Prf1, Prkacb, Prkd2, Prkra, Prkrip1, Prl8a7, Prlr, Prm1, Prob1, Prodh1, Prom1, Prp2l1, Prpf18, Prpf6, Prr22, Prss47, Prune2, Ptbp2, Ptpn21, Ptprn2, Ptprr, Ptpru, Pttg1ip, Pum1, Purg, Pwwp2a, Qars1, Qsox1, R3hcc1l, R3hdm2, Rab11fip2, Rab3b, Rab40b (PMID 30047161)
- Rabgap1l, Rad50, Rad52, Rad9b, Raet1l, Rai1, Ralbp1, Rap2b, Rarb, Rarres2, Rassf2, Rbbp9, Rbl2, Rbm15, Rbm20, Rbm39, Rbm5, Rbp4, Rbpj, Rbpjl, Rd3, Reck, Reep1, Reep2, Reln, Rep15, Resp18, Rev3l, Rftn2, Rfx7, Rfxank, Rgs11, Rgs9, Rgs9bp, Rhbdl1, Rictor, Rilp, Rims2, Rin2, Ripk1, Rmnd1, Rnase4, Rnf113a2, Rnf125, Rnf14, Rnf185, Rnf215, Rnf31, Rnf8, Rnpep, Rp9, Rph3al, Rpl34, Rpp25l, Rprd1a, Rprm, Rps13, Rps23, Rps25, Rps28, Rps6kb2, Rrn3, Rrp7a, Rspry1, Rsrc2, RT1-M4, Rtn1, Rtp3, Runx1t1, Rwdd3, Rxfp3, S100a1, S100pbp, Safb, Safb2, Sag, Sall1, Sall2, Samd15, Sap25, Satb1, Scai, Scaper, Scara5, Scd, Scd4, Scg3, Scg5, Scgn, Scnn1g, Sec14l3, Sec16b, Sec23a, Selenbp1, Sema4b, Sema5a, Senp6, Senp7, Senp8, Serinc1, Serpina11, Serpinb6a, Serpinb6b, Serpinb9, Serpinf1, Serpini1, Setdb1, Sez6, Sez6l2, Sftpd, Rskr, Sgsm1, Sgtb, Sh2b1, Sh2d5, Shd, Shisa7, Shmt1, Siah1, Sipa1l3, Sirpb2, Sirt2, Sirt3, Six4, Slbp, Slc10a1, Slc16a3, Slc18a2, Slc1a3, Slc22a23, Slc24a3, Slc25a14, Slc25a23, Slc25a36, Slc25a36l1, Slc25a38, Slc27a2, Slc35a4, Slc35a5, Slc35f2, Slc38a5, Slc38a9, Slc39a14, Slc44a3, Slc4a4, Slc6a16, Slc6a17, Slc7a13, Slc7a14, Slc7a3 (PMID 30047161)
- Slc8a1, Slco2b1, Slco6d1, Slit2, Slitrk3, Slitrk6, Slmap, Slpi-ps1, Slx1b, Smad2, Smad9, Smarca1, Smarca2, Smarcd2, Smco3, Smg6, Smim3, Snap25, Snapc4, Snrpn, Snta1, Snurf, Snx16, Sobp, Socs2, Sox4, Sp2, Sp4, Spag1, Spag11b, Spata6, Spata7, Spdya, Sphkap, Spock2, Spon1, Spred1, Spry2, Sptbn1, Srpx, Srrm2, Ssbp2, Ssh1, Sstr2, Sstr4, St18, St8sia3, Stag1, Stat5a, Stfa2l3, Stmn3, Stra6, Sts, Stxbp3, Styxl1, Sult1a1, Sult5a1, Sun2, Supt5h, Surf2, Swt1, Syk, Syne2, Synrg, Syp, Syt17, Syt4, Tbxt, Tab1, Tada3, Taf1d, Tango2, Taok1, Tas2r120, Tas2r129, Tatdn3, Tbc1d17, Tbx3, Tcea3, Tcp11l2, Dynlt2b, Tdh, Tenm3, Tesc, Tet1, Tet2, Tex10, Tfap2a, Tfap2b, Tfap4, Tfcp2, Tfdp2, Tfpt, Tgfb2, Tgfbi, Thap3, Thnsl2, Thra, Thrsp, Thumpd2, Tia1, Timeless, Timp2, Tlcd3b, Tlr12, Tm2d1, Slc9d1, Tmeff2, Tmem106b, Tmem131, Tmem132c, Tmem145, Tmem161a, Tmem163, Tmem164, Tmem167b, Tmem169, Tmem17, Tmem174, Tmem178b, Tmem179, Tmem216, Tmem229a, Tmem229b, Tmem39b, Tmem47, Tmem59l, Tmem80, Tmprss9, Tmt1a, Tnfrsf21, Tnfsf12, Tnk2, Tnr, Tnrc18, Tnrc6b, Tns4, Tnxa-ps1, Tor1aip1, Tp53inp1, Tp73, Tpst1, Traf6, Tram1l1, Trib1, Trim34, Trim41, Trip10, Trmt1, Trmt10c (PMID 30047161)
- Tyw2, Trmt13, Trmt44, Trnt1, Trpc1, Trpm3, Trpm6, Trpm7, Trpv5, Tsc22d2, Tsc22d3, Tsnaxip1, Tspan4, Tspo, Tstd2, Ttc12, Ttc3, Ttc33, Ttc7a, Ttf1, Ttll1, Ttll3, Tubg2, Txnl4b, Tysnd1, U2surp, Ube2e2, Ube2o, Ube4b, Ubn2, Ubr2, Ubxn6, Uchl1, Ugcg, Unc119, Unkl, Upf2, Usf1, Usp28, Usp3, Usp51, Usp54, Vamp4, Vamp8, Veph1, Vipr1, Vipr2, Vmo1, Vom2r16, Vom2r41, Vom2r55, Vom2r67, Vom2r75, Vpreb3, Vps37a, Vps37d, Vwa2, Vwa7, Wdr54, Wdsub1, Wdtc1, Wfikkn1, Whr1, Wif1, Wipf3, Wnt16, Wwc2, Wwox, Xdh, Xpa, Xpo7, Xrra1, Xylt2, Ypel2, Ypel3, Ypel5, Zbed3, Zbed4, Zbtb11, Zbtb17, Zbtb20, Zbtb37, Zbtb44, Zbtb45, Zbtb48, Zbtb49, Zbtb9, Zc3h3, Zc3h4, Zc3h6, Zc3h7b, Zc3h8, Zcchc3, Zcchc7, Zdhhc1, Zfp110, Zfp12, Zfp14, Zfp142, Zfp148, Zfp202, Zfp275, Zfp277, Zfp280c, Zfp317, Zfp35, Zfp354a, Zfp37, Zfp39, Zfp394, Zfp398, Zfp426, Zfp428, Zfp455, Zfp458, Zfp46, Zfp462, Zfp467, Zfp496, Zfp524, Zfp53, Zfp532, Zfp536, Zfp541, Zfp566, Zfp579, Zfp580, Zfp608, Zfp61, Zfp638, Zfp68, Zfp691, Zfp775, Zfp777, Zfp846, Zfp870, Zfp874b, Zfp879, Zfp94, Zfp951, Zfp955a, Zfp958, Zfr, Zfr2, Zfx, Zfyve21, Zhx1, Zhx2, Zic4, Zkscan3 (PMID 30047161)
- Zmym3, Zmym4, Zmym6, Znfx1, Zpbp2, Zscan12, Zscan2, Zzz3 (PMID 30047161)

The compound results in increased expression of protein:
- Cdk1, Cdkn1a (PMID 23535288)
- Mki67, Ptges2 (PMID 22387750)

Interactions in context:
- [Complex Mixtures co-treated with the compound] results in increased expression of AKT1 mRNA (PMID 22687987)
- [Complex Mixtures co-treated with the compound] results in increased expression of HIF1A mRNA (PMID 22687987)
- Indomethacin inhibits the reaction [[the compound co-treated with diisopropanolnitrosamine] results in increased expression of MKI67 protein] (PMID 22387750)
- Indomethacin inhibits the reaction [the compound results in increased expression of MKI67 protein] (PMID 22387750)
- nimesulide inhibits the reaction [[the compound co-treated with diisopropanolnitrosamine] results in increased expression of MKI67 protein] (PMID 22387750)
- [the compound co-treated with diisopropanolnitrosamine] results in increased expression of MKI67 protein (PMID 22387750)
- [Complex Mixtures co-treated with the compound] results in increased expression of VEGFB mRNA (PMID 22687987)

Effects on cell and tissue processes:
- the compound affects positive regulation of cell population proliferation, in Thyroid Gland, Epithelial Cells (PMID 23535288)

Compound: Sulfadimethoxine (MeSH D013412)
